Organism: Homo sapiens
Category: Metabolite Pathway / Metabolic

Proteins:
Endothelin-1 (EDN1, P05305)

Genes in the diagram:
CSTB

Compounds and other labels in the diagram:
Amino acids; Protein

References:
PMID 9284755, PMID 18288492, PMID 3282927

Pathway: Endothelin-1 Drug Metabolism (SMP0129075)